Ortholog: centrosomal protein CEP120
KEGG ortholog K16459
Symbol: CEP120

## Diseases
  Joubert syndrome and related disorders (H00530)
  Short-rib thoracic dysplasia (H02157)

## Functional classification
  KEGG Orthology (KO) > Brite Hierarchies > Protein families: genetic information processing > Chromosome and associated proteins
  Chromosome and associated proteins > Eukaryotic type > Centrosome formation proteins > Centriole proteins

## Genes in model organisms
  Homo sapiens (human): CEP120
  Mus musculus (house mouse): Cep120
  Rattus norvegicus (rat): Cep120
  Danio rerio (zebrafish): cep120

## References
  Mahjoub MR et al. Cep120 is asymmetrically localized to the daughter centriole and is essential for centriole assembly. J Cell Biol 191:331-46 (2010) doi:10.1083/jcb.201003009
  Hutchins JR et al. Systematic analysis of human protein complexes identifies chromosome segregation proteins. Science 328:593-9 (2010) doi:10.1126/science.1181348
